Text mining of the figure suggests these Homo sapiens genes: FABP2, APOC3, ACADM, HMGCS2

Caption: A simplified view of differentially expressed proteins according to PPAR signaling pathway resulting from Pathway Express tool analysis. All the illustrated proteins were downregulated in Group B (CD patients with Marsh II–III) with respect to Group A (Controls and CD patients with Marsh 0–I). Protein abbreviations correspond to Entrez Gene official symbols.
Paper: PPAR Signaling Pathway and Cancer-Related Proteins Are Involved in Celiac Disease-Associated Tissue Damage. Maria Paola Simula, et al. Mol Med. 2010 May-Jun;16(5-6):199-209. PMC2864807, Figure 2
Pathway figure: PPAR Signaling Pathway and Cancer-Related Proteins in Celiac Disease-Associated Tissue Damage.
